Category: Macrophages derived from peripheral blood monocytes
Organism: Homo sapiens
Source: UniProt tissue, tissue

Members (2):
CCL18, FEM1A